malA-yfiA-malP
Bacillus subtilis 168, DBTBS 4.1

Genes; Synonyms; Direction; Genome position; function, COG ID and conserved groups, where given
malA; glvA; +; 890022..891371; COG1486G; x0958-STA
yfiA; glvR; +; 890771..891535; yfiA-STR
malP; yfiB; +; 892215..893798; COG1263G
Operon evidence: Northern blotting (3.8 kb transcript)
Reference: Yamamoto H, et al. (2001), Genbank D50543
Comments: Readthrough terminator exists downstream of malA, leading to a 1.4 kb transcript.
Binding factor
Regulation; Location; Absolute position; Binding seq.(cis-element); Experimental evidence
CcpA; Negative; -7:+20; 889989..890015; TGGAATTGTAAACGTTATCAAGGAGGT
Yamamoto H, et al. (2001): RG PE SDM
YfiA; Positive; ND; ND; ND
Yamamoto H, et al. (2001): RG PE
SigA; Promoter; -42:+5; 889954..890000; AACGTGTTACGGGACGAGCTATCTCATGGTATAAATGGAATTGTAAA
Yamamoto H, et al. (2001): PE NB RG
Terminator sequence; Absolute position; Position from stop codon; Free energy [kcal/mol]
Downstream of
GACTGCCCTCCTTTTCGGGAGGGTTTTCGTTTGCCGTC >>>>>>> <<<<<<<
malP
